MNXR182568: Dehydropeptidase II

Reaction: N-acetyl-L-glutamate (MNXM1370620) + H(+) (MNXM1) + H2O (WATER) = 2-oxobutanoate (MNXM159) + L-serine (MNXM737787)
Mass and charge balanced.
Compounds:
- N-acetyl-L-glutamate (MNXM1370620; chebi:44337), C7H9NO5, charge -2, SMILES CC(=O)N[C@@H](CCC(=O)[O-])C(=O)[O-]
- H(+) (MNXM1; mnx:PROTON), H, charge 1, SMILES [H+]
- H2O (WATER; mnx:WATER), H2O, charge 0, SMILES [H]O[H]
- 2-oxobutanoate (MNXM159; chebi:16763), C4H5O3, charge -1, SMILES CCC(=O)C(=O)[O-]
- L-serine (MNXM737787; chebi:33384), C3H7NO3, charge 0, SMILES [NH3+][C@@H](CO)C(=O)[O-]
EC numbers: 3.5.1.14 (N-acyl-aliphatic-L-amino acid amidohydrolase)

The same reaction in each source database:
- ModelSEED rxn38863 (Dehydropeptidase II; AMINOACYLASE-RXN.c.chlamyexp.2-OXOBUTANOATE_ACETYL-GLU_SER; Acylase I; Aminoacylase; Aminoacylase I; Benzamidase; Hippuricase; Histozyme): H2O + H+ + N-Acetyl-L-glutamate = L-Serine + 2-Oxobutyrate
